ITGA5: pathway-derived functional interactions
Reactome functional interaction network. Organism: Homo sapiens.

ITGA5 acts on [activation] ABL1, RAC1.
ITGA5 acts on [catalysis, same complex] FYN.
ITGA5 acts on [catalysis] YAP1.
ITGA5 acts on and is acted on by [activation, catalysis, same complex, shared input] PTK2.
ITGA5 is acted on by [activation, same complex, same reaction, shared input] FN1.
ITGA5 is acted on by [activation] CEACAM1, CEACAM6, CEACAM8, TLN1.
ITGA5 is acted on by [catalysis, same complex, shared input] PTK2B.
ITGA5 is acted on by [catalysis] AKT1.
ITGA5 is acted on by [expression control] CEBPA, CEBPB, ETS1, FOS, HOXD3, PAX6, TAL1.
ITGA5 is functionally linked, without direction, to [same complex, shared input] ACTB, ACTBL2, ACTG1, ACTN1, ACTN2, ACTN4, ANGPT1, ANXA2, CAV1, COL10A1, COL11A1, COL11A2, COL12A1, COL13A1, COL14A1, COL15A1, COL16A1, COL17A1, COL18A1, COL1A1, COL1A2, COL20A1, COL27A1, COL2A1, COL3A1, COL4A1, COL4A2, COL4A3, COL4A4, COL4A5, COL4A6, COL5A1, COL5A2, COL5A3, COL6A1, COL6A2, COL6A3, COL8A1, COL8A2, COL9A1, COL9A2, COL9A3, COMP, FBN1, FGA, FGB, FGG, FLNA, FLNB, FLT4, GJA1, L1CAM, LAMA1, LAMA2, LAMA3, LAMA4, LAMA5, LAMB1, LAMB2, LAMB3, LAMB4, LAMC1, LAMC2, LAMC3, NTN4, PDE4D, PLAU, PLAUR, PPP2CA, PPP2R2A, SHC1, SPP1, TEK, VCL, VEGFD.
ITGA5 is functionally linked, without direction, to [same complex] ITGB1, ITGB2, ITGB4, ITGB5, ITGB6, ITGB7, ITGB8, ITGBL1.
ITGA5 is functionally linked, without direction, to [same reaction] ITGAV, ITGB3, PRKCA, SDC4.
ITGA5 is functionally linked, without direction, to [shared input] LIMS1, PARVA, PARVB.